A KEGG ortholog group

## Functional classification
* KEGG Orthology (KO) > Brite Hierarchies > Protein families: signaling and cellular processes > Transporters
* Transporters > Other transporters > Electrochemical potential-driven transporters

Name of this ortholog: choline/glycine/proline betaine transport protein
KEGG ortholog K02168
Symbol: betT, betS

## Genes in model organisms
* Escherichia coli K-12 MG1655: betT
* Mycobacterium tuberculosis H37Rv: betP
* Pseudomonas aeruginosa PAO1: PA3933, PA5291, betT1

## Cross-references
* COG: COG1292
* TC: 2.A.15.1.3 2.A.15.1.4

## References
* Chen C and Beattie GA. Pseudomonas syringae BetT is a low-affinity choline transporter that is responsible for superior osmoprotection by choline over glycine betaine. J Bacteriol 190:2717-25 (2008) PMID:18156257
* Lamark T et al. DNA sequence and analysis of the bet genes encoding the osmoregulatory choline-glycine betaine pathway of Escherichia coli. Mol Microbiol 5:1049-64 (1991) PMID:1956285
